Reaction: Chromatin + Progesterone Receptor <-> Receptor-ligand complex (SABIO-RK)

Gallus gallus: enzyme, PGR (P07812). Source: Characterization of a purified chromatin acceptor protein (receptor binding factor 1) for the avian oviduct progesterone receptor (PMID 2021645).
  Progesterone Receptor + Chromatin => Receptor-ligand complex; tissue oviduct
  Chromatin + Progesterone Receptor => Receptor-ligand complex; tissue oviduct